Lung surfactant function inhibition leading to decreased lung function
Adverse outcome pathway 302, AOP-Wiki
OECD status: Under Development

Abstract:
Inhalation of substances, chemicals, particles and mixtures is the main route of occupational exposure. This adverse outcome pathway (AOP) describes the connections between the inhibition of lung surfactant function, and how this is connected to decreased lung function. Lung surfactant is a thin layer of lipids and proteins that lines the respiratory parts of the lungs. Decreased lung function in humans is characterized by symptoms such as coughing, difficult breathing, tightness in the chest, fever and vomiting (AO) [1, 2]. In experimental animals acute inhalation toxicity is defined as the total of adverse effects caused by a substance following a single uninterrupted exposure by inhalation over a short period of time (24 hours or less) to a substance capable of being inhaled [3]. This AOP describes one of the pathways that can lead to decreased lung function seen as respiratory clinical signs of toxicity in humans and experimental animals.
The main function of lung surfactant is to lower the surface tension at the air-liquid interface during the breathing cycle. Inhaling substances that reach the alveoli can potentially interact with and inhibit the lung surfactant function (MIE). Inhibition leads to an increase in minimum surface tension and alveolar collapse (KE1), the individual alveoli can stay closed or be open again by the force of the inhaled air. If the alveolus stays closed, this reduces the tidal volume (KE3), reducing the area for gas exchange in the lungs and reduces blood oxygenation (hypoxemia). If the alveolus reopens, this can lead to loss of capillary membrane integrity due to shear stress on the epithelium (KE2) and bleeding into the lungs. Blood components (such as albumin and fibrin) reaching the air-liquid interface will further disrupt lung surfactant function by interacting with the lung surfactant (feedback loop between KE2 and MIE) [4-7] leading to the exacerbation of the process. The combination of alveolar collapse, loss of capillary membrane integrity and reduced tidal volume leads to decreased lung function. The MIE (lung surfactant function inhibition) can be examined in vitro by measuring the effect of a substance or mixture of substances on the lung surfactant function. The effects of blood entering the lung and interacting with lung surfactant can likewise be studied in the in vitro assay. Reduced tidal volume can be measured in vivo, using experimental animals in whole body plethysmographs that are exposed to the substance in question, while monitoring respiration parameters. The effect of reduced tidal volume, hypoxemia, can be measured by analysing the oxygenation of the blood both from experimental animals, and patients that have inhaled substances leading to immediate adverse lung effects. The loss of capillary membrane integrity can be examined in experimental animals, by analysing liquid flushed from the lungs (broncho-alveolar lavage), and in lavage from patients undergoing examination during acute lung injury [8].
Decreased lung function is observed frequently in humans [2]. Similar symptoms are seen in experimental animals [1]. Lung surfactant function impairment in vitro has been strongly associated with induction of acute lung toxicity both in humans and in experimental animals [1].
In addition to lung surfactant function impairment, there are potentially several other pathways leading to decreased lung function, e.g. inflammatory cells activation, activation of the immune system, damage to the epithelial cells of the lungs, interaction with the nervous system in the lungs; however other AOPs may describe this process, and can be linked to this proposed AOP. Additionally decreased lung function may have long term effects on the lungs, such as development of fibrosis (AOP 173) or asthma and COPD (AOP 196 and AOP 148).
- Sørli, J.B., et al., Prediction of acute inhalation toxicity using in vitro lung surfactant inhibition. ALTEX, 2017. 35(1): p. 26-36.
- Alexeeff, G.V., et al., Characterization of the LOAEL-to-NOAEL uncertainty factor for mild adverse effects from acute inhalation exposures. Regul Toxicol Pharmacol, 2002. 36(1): p. 96-105.
- OECD (2018). "Guidance document on inhalation toxicity studies series on testing and assessment No. 39 (Second Edition)."
- Banerjee, R.R., Interactions between hematological derivatives and dipalmitoyl phosphatidyl choline: implications for adult respiratory distress syndrome. Colloids Surf. B Biointerfaces, 2004. 34(2): p. 95-104.
- Gunasekara, L., et al., A comparative study of mechanisms of surfactant inhibition. Biochim. Biophys. Acta, 2008. 1778(2): p. 433-444.
- Gunther, A., et al., Surfactant alteration and replacement in acute respiratory distress syndrome. Respir. Res, 2001. 2(6): p. 353-364.
- Zuo, Y.Y., et al., Chitosan enhances the in vitro surface activity of dilute lung surfactant preparations and resists albumin-induced inactivation. Pediatr. Res, 2006. 60(2): p. 125-130.
- Nakos, G., et al., Bronchoalveolar lavage fluid characteristics of early intermediate and late phases of ARDS. Alterations in leukocytes, proteins, PAF and surfactant components. Intensive Care Med, 1998. 24(4): p. 296-303.

Events in order:
1. Molecular initiating event: Inhibition of lung surfactant function [molecular level]
2. Key event: Alveolar collapse [cellular level]
3. Key event: Loss of alveolar capillary membrane integrity [tissue level]
4. Key event: Reduced tidal volume [organ level]
5. Adverse outcome: Decrease, Lung function [individual level]

Causal links:
- Inhibition of lung surfactant function leads to Alveolar collapse (adjacent)
- Alveolar collapse leads to Reduced tidal volume (adjacent)
- Alveolar collapse leads to Loss of alveolar capillary membrane integrity (adjacent)
- Reduced tidal volume leads to Decrease, Lung function (adjacent)
- Loss of alveolar capillary membrane integrity leads to Inhibition of lung surfactant function (adjacent)
- Loss of alveolar capillary membrane integrity leads to Reduced tidal volume (adjacent)
- Inhibition of lung surfactant function leads to Decrease, Lung function (non-adjacent)
- Alveolar collapse leads to Decrease, Lung function (non-adjacent)
- Loss of alveolar capillary membrane integrity leads to Decrease, Lung function (non-adjacent)

Taxa (evidence): human (high), mouse (high), rat (moderate)
Life stages: All life stages (high)
Sex: Mixed (high)

Evidence for chemical initiation (Inhibition of lung surfactant function):
Inhibition of lung surfactant function
The constrained drop surfactometer has been applied to the exposure to a broad range of substances, including nanoparticles (Fan, Wang et al. 2011, Valle, Wu et al. 2015, Yang, Xu et al. 2018, Larsen, Da Silva et al. 2020, Wang, Liu et al. 2020), individual chemicals (Da Silva, Autilio et al. 2021), mixtures of chemicals (Sørli, Da Silva et al. 2016, Sørli, Huang et al. 2018, Da Silva, Hickey et al. 2021), excipients for drug formulation (Sørli, Balogh Sivars et al. 2018), per- and poly-fluoroalkyl substances (Sørli, Låg et al. 2020), or plasma (Autilio, Echaide et al. 2021).
The captive bubble surfactometer has been applied to investigation of industrial chemicals (Da Silva, Autilio et al. 2021), nanoparticles (Bakshi, Zhao et al. 2008), cholesterol (Gunasekara, Schurch et al. 2005, Gomez-Gil, Schurch et al. 2009, Lopez-Rodriguez, Ospina et al. 2012), meconium (Lopez-Rodriguez, Echaide et al. 2011, Lopez-Rodriguez, Ospina et al. 2012), plasma (Autilio, Echaide et al. 2021), serum (Lopez-Rodriguez, Ospina et al. 2012, Lopez-Rodriguez, Cruz et al. 2013, Lugones, Blanco et al. 2018), corticosteroids (Hidalgo, Salomone et al. 2017), or cyclodextrines on lung surfactant (Al-Saiedy, Gunasekara et al. 2018).
The surfactant adsorpion test has been used to study how albumin at the air-liquid interface hinders adsorption of lamellar body like particles (Hobi, Siber et al. 2014).
Interaction with lung surfactant
Atomic force microscopy has been extensively used with nanoparticles (including gold nanoparticles, graphene oxide, carbon nanotubes) in order to characterize their presence within surfactant films, to identify interactions with surface-associated structures, and to study the retention at the interface upon film compression (Sachan, Harishchandra et al. 2012, Tatur and Badia 2012, Hu, Jiao et al. 2013, Valle, Wu et al. 2015, Yang, Xu et al. 2018). Atomic force microscopy has also been used to compare the molecular organization and lateral structure of surfactant models in the presence and absence of corticosteroids (Wang, Zhang et al. 2012).
Langmuir-Blodgett films have been applied successfully to the study of changes induced by resin acids (Jagalski, Barker et al. 2016), nanoparticles (Wang, Liu et al. 2020), soot particles (Fang, Zhao et al. 2020), volatile organic substances (Zhao, Li et al. 2019), industrial chemicals (Da Silva, Autilio et al. 2021), tobacco smoke constituents (Stenger, Alonso et al. 2009), e-cigarette components (Przybyla, Wright et al. 2017), spray products (Larsen, Dallot et al. 2014), corticosteroids (Wang, Zhang et al. 2012), and biological components like cholesterol (Taeusch, Bernardino de la Serna et al. 2005, Zhang, Wang et al. 2012), or meconium (Lopez-Rodriguez, Echaide et al. 2011).
Cryogenic transmission electron microscopy was applied to study the effects of industrial chemicals (Da Silva, Autilio et al. 2021), resin acids (Jagalski, Barker et al. 2016), meconium (Gross, Zmora et al. 2006, Autilio, Echaide et al. 2021), and nanoparticles (Fan, Wang et al. 2011) on native surfactant.
Differential scanning calorimetry has been used to investigate the effects of meconium (Lopez-Rodriguez, Echaide et al. 2011), cholesterol (Roldan, Perez-Gil et al. 2017), industrial chemicals (Da Silva, Autilio et al. 2021), or resin acids (Jagalski, Barker et al. 2016) on various membrane models.
A range of other methods allows to investigate the interaction of a substance with lung surfactant. Binding of lung surfactant components on nanoparticles was shown by proteomics and lipidomics analysis of the corona after incubation in vitro (Gasser, Rothen-Rutishauser et al. 2010) or after exposure of rodents and broncho-alveolar lavage fluid isolation (Kapralov, Feng et al. 2012). Molecular dynamics simulations in silico have been successfully used to investigate the interaction of atmosphere components with lung surfactant (Yuan, Liu et al. 2020), particularly single-wall carbon nanotubes (Xu, Luo et al. 2017), and hydrophilic (hydroxyapatite, silver) and hydrophobic (polystyrene) nanoparticles (Hu, Jiao et al. 2013, Hu, Bai et al. 2017).

Regulatory relevance (Decrease, Lung function):
Established regulatory guideline studies for inhalation toxicity focus on evident clinical signs of systemic toxicity, including death, or organ-specific toxicity following acute and (sub)chronic exposure respectively. In toxicological and safety pharmacological studies with airborne test items targeting the airways or the lungs as a whole, lung function is a relevant endpoint for the characterization of potential adverse events (OECD, 2018a; Hoymann, 2012). Hence, the AO “decreased lung function” is relevant for regulatory decision-making in the context of (sub)chronic exposure (OECD, 2018b; OECD, 2018c).
Regulatory relevance of the AO “decreased lung function” is evident when looking at the increased risk of diseases in humans following inhalation exposure, and because of its links to other comorbidities and mortality.
To aid diagnosis and monitoring of fibrosis, current recommendations include both the recording of potential environmental and occupational exposures as well as an assessment of lung function (Baumgartner et al., 2000). The latter typically confirms decreased lung function as demonstrated by a loss of lung volume. As the disease progresses, dyspnea and lung function worsen, and the prognosis is directly linked to the decline in FVC (Meltzer and Noble, 2008).
Chronic exposure to cigarette smoke and other combustion-derived particles results in the development of COPD. COPD is diagnosed on the basis of spirometry results as laid out in the ATS/ERS Task Force documents on the standardization of lung function tests and their interpretation (Pellegrino et al., 2005; Culver et al., 2017, Graham et al., 2019). Rapid rates of decline in the lung function parameter FEV1 are linked to higher risk of exacerbations, increased hospitalization and early death (Wise et al., 2006; Celli, 2010). Reduced FEV1 also poses a risk for serious cardiovascular events and mortality associated with cardiovascular disease (Sin et al., 2005; Lee et al., 2015).